Reaction catalysed:
- (2Z,6E)-farnesyl diphosphate = (-)-alpha-cedrene + diphosphate
Rhea reactions: (2Z,6E)-farnesyl diphosphate = (-)-alpha-cedrene + diphosphate (RHEA:31423)
Cofactors recorded on its proteins: Mg(2+) (1)
Pathways recorded on its proteins:
- Secondary metabolite biosynthesis; terpenoid biosynthesis (1)

Swiss-Prot proteins (1 in 1 organisms):
- Nicotiana tabacum (Common tobacco): EAS3 (Q40577)

This is EC 4.2.3.227, (-)-alpha-cedrene synthase.
Class: Lyases (EC 4.-.-.-) > Carbon-oxygen lyases (EC 4.2.-.-) > Acting on phosphates (EC 4.2.3.-)
Comments:
- The enzyme occurs in plants.
- The initial cyclization product is a (7R)-beta-bisabolyl cation.
- (-)-alpha-cedrene is one of the major products.
- Other products are (+)-2-epi-prezizaene (cf. EC 4.2.3.226), small amounts of (+)-beta-curcumene, and other sesquiterpenes with less than 10% yield.
- The enzyme from Nicotiana tabacum (tobacco) also catalyzes the reaction of EC 4.2.3.61.
